SKAP1 (src kinase associated phosphoprotein 1)
Signalling relations curated in SPIKE. Organism: Homo sapiens.

- Upstream: FYN activates (+) SKAP1 by phosphorylation [Wu 2002, PMID 12171928]
- Interacts with: GRB2 [PMID 12171928]; FYN (IP) [PMID 12171928, 16713569]; RASGRP1 [PMID 17658605]; PTPRC [PMID 11909961]; FYB1 [PMID 19798671]; LCK [PMID 9195899]